# Fanconi anemia pathway
KEGG network element N01464, Homo sapiens
Type: Reference

## Definition
FANCM+TOPBP1+MHF+FAAP24 -> ATR -> FAcore == FANCL+UBE2T -> FANCD2+FANCI+Ub

## Steps
1. FANCM+TOPBP1+MHF+FAAP24 (FANCM+TOPBP1+CENPS+CENPX+FAAP24) activates ATR.
2. ATR activates FAcore (FANCA+FANCB+FANCC+FANCE+FANCF+FANCG+FAAP20+FAAP100).
3. FAcore forms a complex with FANCL+UBE2T.
4. FANCL+UBE2T activates FANCD2+FANCI+Ub (FANCD2+FANCI+UBB).

## Genes
- FANCM; FA complementation group M (GeneID 57697)
- TOPBP1; DNA topoisomerase II binding protein 1 (GeneID 11073)
- CENPS; centromere protein S (GeneID 378708)
- CENPX; centromere protein X (GeneID 201254)
- FAAP24; FA core complex associated protein 24 (GeneID 91442)
- ATR; ATR serine/threonine kinase (GeneID 545)
- FANCA; FA complementation group A (GeneID 2175)
- FANCB; FA complementation group B (GeneID 2187)
- FANCC; FA complementation group C (GeneID 2176)
- FANCE; FA complementation group E (GeneID 2178)
- FANCF; FA complementation group F (GeneID 2188)
- FANCG; FA complementation group G (GeneID 2189)
- FAAP20; FA core complex associated protein 20 (GeneID 199990)
- FAAP100; FA core complex associated protein 100 (GeneID 80233)
- FANCL; FA complementation group L (GeneID 55120)
- UBE2T; ubiquitin conjugating enzyme E2 T (GeneID 29089)
- FANCD2; FA complementation group D2 (GeneID 2177)
- FANCI; FA complementation group I (GeneID 55215)
- UBB; ubiquitin B (GeneID 7314)

## Network maps
- Interstrand crosslink repair (nt06508)

## Pathways
- Fanconi anemia pathway (hsa03460)

## References
- Michl J et al. Interplay between Fanconi anemia and homologous recombination pathways in genome integrity. EMBO J 35:909-23 (2016) doi:10.15252/embj.201693860
- Renaudin X and Rosselli F. The FANC/BRCA Pathway Releases Replication Blockades by Eliminating DNA Interstrand Cross-Links. Genes (Basel) 11:585 (2020) doi:10.3390/genes11050585
- Ceccaldi R et al. The Fanconi anaemia pathway: new players and new functions. Nat Rev Mol Cell Biol 17:337-49 (2016) doi:10.1038/nrm.2016.48
